Reaction: Acetyl-CoA + Fortimicin A <-> Coenzyme A + N2'-Acetylfortimicin A (SABIO-RK)

Escherichia coli: gentamicin 3'-N-acetyltransferase (EC 2.3.1.60). Source: Substrate specificity and structure-activity relationships of gentamicin acetyltransferase I. The dependence of antibiotic resistance (PMID 681328).
  Fortimicin A + Acetyl-CoA => N2'-Acetylfortimicin A + Coenzyme A; rate law Michaelis-Menten; pH 7.8, 25 °C; Vmax 4.167e-05 ± 6.667e-07 katal g^-1, Km(Fortimicin A) 3.2e-07 ± 3e-08 M, concentration(Acetyl-CoA) 6e-05 M, kcat/Km(Fortimicin A) 7.3e+06 ± 5e+05 M^-1 s^-1